Organism: Homo sapiens

Receptors in cell-cell communication lists:
ACKR3 (Atypical chemokine receptor 3): listed by MetaLinksDB; metabolite binding; score 322
ADORA1 (Adenosine receptor A1): listed by MetaLinksDB; metabolite binding; score 322
ADORA2A (Adenosine receptor A2a): listed by MetaLinksDB; metabolite binding; score 391
ADORA2B (Adenosine receptor A2b): listed by MetaLinksDB; metabolite binding; score 377
ADRA1A (Alpha-1A adrenergic receptor): listed by MetaLinksDB; metabolite binding; score 322
ADRA1B (Alpha-1B adrenergic receptor): listed by MetaLinksDB; metabolite binding; score 322
ADRA1D (Alpha-1D adrenergic receptor): listed by MetaLinksDB; metabolite binding; score 322
ADRA2A (Alpha-2A adrenergic receptor): listed by MetaLinksDB; metabolite binding; score 322
ADRA2C (Alpha-2C adrenergic receptor): listed by MetaLinksDB; metabolite binding; score 322
ADRB1 (Beta-1 adrenergic receptor): listed by MetaLinksDB; metabolite binding; score 322
ADRB2 (Beta-2 adrenergic receptor): listed by MetaLinksDB; metabolite binding; score 322
ADRB3 (Beta-3 adrenergic receptor): listed by MetaLinksDB; metabolite binding; score 322
AGTR1 (Type-1 angiotensin II receptor): listed by MetaLinksDB; metabolite binding; score 322
AGTR2 (Type-2 angiotensin II receptor): listed by MetaLinksDB; metabolite binding; score 322
APLNR (Apelin receptor): listed by MetaLinksDB; metabolite binding; score 322
AVPR1A (Vasopressin V1a receptor): listed by MetaLinksDB; metabolite binding; score 322
AVPR1B (Vasopressin V1b receptor): listed by MetaLinksDB; metabolite binding; score 322
AVPR2 (Vasopressin V2 receptor): listed by MetaLinksDB; metabolite binding; score 322
BDKRB1 (B1 bradykinin receptor): listed by MetaLinksDB; metabolite binding; score 322
BRS3 (Bombesin receptor subtype-3): listed by MetaLinksDB; metabolite binding; score 322
CCKAR (Cholecystokinin receptor type A): listed by MetaLinksDB; metabolite binding; score 322
CCKBR (Gastrin/cholecystokinin type B receptor): listed by MetaLinksDB; metabolite binding; score 322
CCR1 (C-C chemokine receptor type 1): listed by MetaLinksDB; metabolite binding; score 322
CCR3 (C-C chemokine receptor type 3): listed by MetaLinksDB; metabolite binding; score 322
CCR4 (C-C chemokine receptor type 4): listed by MetaLinksDB; metabolite binding; score 322
CCR5 (C-C chemokine receptor type 5): listed by MetaLinksDB; metabolite binding; score 322
CCR9 (C-C chemokine receptor type 9): listed by MetaLinksDB; metabolite binding; score 322
CNR1 (Cannabinoid receptor 1): listed by MetaLinksDB; metabolite binding; score 322
CNR2 (Cannabinoid receptor 2): listed by MetaLinksDB; metabolite binding; score 322
CXCR4 (C-X-C chemokine receptor type 4): listed by MetaLinksDB; metabolite binding; score 322
CXCR6 (C-X-C chemokine receptor type 6): listed by MetaLinksDB; metabolite binding; score 322
DRD2 (Dopamine receptor D2): listed by MetaLinksDB; metabolite binding; score 379
DRD3 (Dopamine receptor D3): listed by MetaLinksDB; metabolite binding; score 322
DRD4 (Dopamine receptor D4): listed by MetaLinksDB; metabolite binding; score 322
DRD5 (Dopamine receptor D5): listed by MetaLinksDB; metabolite binding; score 322
EDNRA (Endothelin-1 receptor): listed by MetaLinksDB; metabolite binding; score 322
EDNRB (Endothelin receptor type B): listed by MetaLinksDB; metabolite binding; score 322
FCER2 (Low affinity immunoglobulin epsilon Fc receptor): listed by MetaLinksDB; metabolite binding; score 502
FFAR4 (Free fatty acid receptor 4): listed by MetaLinksDB; metabolite binding; score 322
GALR1 (Galanin receptor type 1): listed by MetaLinksDB; metabolite binding; score 322
GALR2 (Galanin receptor type 2): listed by MetaLinksDB; metabolite binding; score 322
GALR3 (Galanin receptor type 3): listed by MetaLinksDB; metabolite binding; score 322
GHSR (Growth hormone secretagogue receptor type 1): listed by MetaLinksDB; metabolite binding; score 322
GNRHR (Gonadotropin-releasing hormone receptor): listed by MetaLinksDB; metabolite binding; score 322
GPR119 (Glucose-dependent insulinotropic receptor): listed by MetaLinksDB; metabolite binding; score 322
GPR12 (G protein-coupled receptor 12): listed by MetaLinksDB; metabolite binding; score 322
GPR135 (G protein-coupled receptor 135): listed by MetaLinksDB; metabolite binding; score 322
GPR139 (Probable G protein-coupled receptor 139): listed by MetaLinksDB; metabolite binding; score 322
GPR142 (G protein-coupled receptor 142): listed by MetaLinksDB; metabolite binding; score 322
GPR148 (Probable G protein-coupled receptor 148): listed by MetaLinksDB; metabolite binding; score 322
GPR150 (Probable G protein-coupled receptor 150): listed by MetaLinksDB; metabolite binding; score 322
GPR151 (G protein-coupled receptor 151): listed by MetaLinksDB; metabolite binding; score 322
GPR173 (Probable G protein-coupled receptor 173): listed by MetaLinksDB; metabolite binding; score 322
GPR176 (G protein-coupled receptor 176): listed by MetaLinksDB; metabolite binding; score 322
GPR19 (Probable G protein-coupled receptor 19): listed by MetaLinksDB; metabolite binding; score 322
GPR22 (G protein-coupled receptor 22): listed by MetaLinksDB; metabolite binding; score 322
GPR26 (G protein-coupled receptor 26): listed by MetaLinksDB; metabolite binding; score 322
GPR27 (Probable G protein-coupled receptor 27): listed by MetaLinksDB; metabolite binding; score 322
GPR3 (G protein-coupled receptor 3): listed by MetaLinksDB; metabolite binding; score 322
GPR37 (Prosaposin receptor GPR37): listed by MetaLinksDB; metabolite binding; score 322
GPR37L1 (G protein-coupled receptor 37-like 1): listed by MetaLinksDB; metabolite binding; score 322
GPR39 (G protein-coupled receptor 39): listed by MetaLinksDB; metabolite binding; score 322
GPR45 (Probable G protein-coupled receptor 45): listed by MetaLinksDB; metabolite binding; score 322
GPR52 (G protein-coupled receptor 52): listed by MetaLinksDB; metabolite binding; score 322
GPR6 (G protein-coupled receptor 6): listed by MetaLinksDB; metabolite binding; score 322
GPR61 (G protein-coupled receptor 61): listed by MetaLinksDB; metabolite binding; score 322
GPR62 (G protein-coupled receptor 62): listed by MetaLinksDB; metabolite binding; score 322
GPR63 (Probable G protein-coupled receptor 63): listed by MetaLinksDB; metabolite binding; score 322
GPR65 (G protein-coupled receptor 65): listed by MetaLinksDB; metabolite binding; score 322
GPR78 (G protein-coupled receptor 78): listed by MetaLinksDB; metabolite binding; score 322
GPR83 (G protein-coupled receptor 83): listed by MetaLinksDB; metabolite binding; score 322
GPR84 (G protein-coupled receptor 84): listed by MetaLinksDB; metabolite binding; score 454
GPR85 (Probable G protein-coupled receptor 85): listed by MetaLinksDB; metabolite binding; score 322
GPR88 (G protein-coupled receptor 88): listed by MetaLinksDB; metabolite binding; score 322
GRPR (Gastrin-releasing peptide receptor): listed by MetaLinksDB; metabolite binding; score 322
HCRTR1 (Orexin/Hypocretin receptor type 1): listed by MetaLinksDB; metabolite binding; score 322
HCRTR2 (Orexin receptor type 2): listed by MetaLinksDB; metabolite binding; score 322
HRH2 (Histamine H2 receptor): listed by MetaLinksDB; metabolite binding; score 322
HRH3 (Histamine H3 receptor): listed by MetaLinksDB; metabolite binding; score 322
HRH4 (Histamine H4 receptor): listed by MetaLinksDB; metabolite binding; score 322
HTR1A (5-hydroxytryptamine receptor 1A): listed by MetaLinksDB; metabolite binding; score 322
HTR1B (5-hydroxytryptamine receptor 1B): listed by MetaLinksDB; metabolite binding; score 322
HTR1E (5-hydroxytryptamine receptor 1E): listed by MetaLinksDB; metabolite binding; score 322
HTR1F (5-hydroxytryptamine receptor 1F): listed by MetaLinksDB; metabolite binding; score 322
HTR2B (5-hydroxytryptamine receptor 2B): listed by MetaLinksDB; metabolite binding; score 322
HTR2C (5-hydroxytryptamine receptor 2C): listed by MetaLinksDB; metabolite binding; score 322
HTR4 (5-hydroxytryptamine receptor 4): listed by MetaLinksDB; metabolite binding; score 383
HTR5A (5-hydroxytryptamine receptor 5A): listed by MetaLinksDB; metabolite binding; score 322
HTR6 (5-hydroxytryptamine receptor 6): listed by MetaLinksDB; metabolite binding; score 322
HTR7 (5-hydroxytryptamine receptor 7): listed by MetaLinksDB; metabolite binding; score 322
KISS1R (KiSS-1 receptor): listed by MetaLinksDB; metabolite binding; score 322
LPAR1 (Lysophosphatidic acid receptor 1): listed by MetaLinksDB; metabolite binding; score 322
LPAR2 (Lysophosphatidic acid receptor 2): listed by MetaLinksDB; metabolite binding; score 322
LPAR3 (Lysophosphatidic acid receptor 3): listed by MetaLinksDB; metabolite binding; score 322
LTB4R (Leukotriene B4 receptor 1): listed by MetaLinksDB; metabolite binding; score 322
LTB4R2 (Leukotriene B4 receptor 2): listed by MetaLinksDB; metabolite binding; score 322
MC1R (Melanocyte-stimulating hormone receptor): listed by MetaLinksDB; metabolite binding; score 322
MC2R (Adrenocorticotropic hormone receptor): listed by MetaLinksDB; metabolite binding; score 322
MC3R (Melanocortin receptor 3): listed by MetaLinksDB; metabolite binding; score 322
MC4R (Melanocortin receptor 4): listed by MetaLinksDB; metabolite binding; score 322
MC5R (Melanocortin receptor 5): listed by MetaLinksDB; metabolite binding; score 322
MCHR1 (Melanin-concentrating hormone receptor 1): listed by MetaLinksDB; metabolite binding; score 322
MCHR2 (Melanin-concentrating hormone receptor 2): listed by MetaLinksDB; metabolite binding; score 322
MLNR (Motilin receptor): listed by MetaLinksDB; metabolite binding; score 322
NMBR (Neuromedin-B receptor): listed by MetaLinksDB; metabolite binding; score 322
NMUR1 (Neuromedin-U receptor 1): listed by MetaLinksDB; metabolite binding; score 322
NMUR2 (Neuromedin-U receptor 2): listed by MetaLinksDB; metabolite binding; score 322
NPBWR2 (Neuropeptides B/W receptor type 2): listed by MetaLinksDB; metabolite binding; score 322
NPFFR1 (Neuropeptide FF receptor 1): listed by MetaLinksDB; metabolite binding; score 322
NPFFR2 (Neuropeptide FF receptor 2): listed by MetaLinksDB; metabolite binding; score 322
NPSR1 (Neuropeptide S receptor): listed by MetaLinksDB; metabolite binding; score 322
NPY1R (Neuropeptide Y receptor type 1): listed by MetaLinksDB; metabolite binding; score 322
NPY2R (Neuropeptide Y receptor type 2): listed by MetaLinksDB; metabolite binding; score 322
NPY4R (Neuropeptide Y receptor type 4): listed by MetaLinksDB; metabolite binding; score 322
NPY5R (Neuropeptide Y receptor type 5): listed by MetaLinksDB; metabolite binding; score 322
NTSR1 (Neurotensin receptor type 1): listed by MetaLinksDB; metabolite binding; score 322
NTSR2 (Neurotensin receptor type 2): listed by MetaLinksDB; metabolite binding; score 322
OPN1LW (Long-wave-sensitive opsin 1): listed by MetaLinksDB; metabolite binding; score 322
OPN1SW (Short-wave-sensitive opsin 1): listed by MetaLinksDB; metabolite binding; score 322
OPN3 (Opsin-3): listed by MetaLinksDB; metabolite binding; score 322
OPN4 (Melanopsin): listed by MetaLinksDB; metabolite binding; score 322
OPN5 (Opsin-5): listed by MetaLinksDB; metabolite binding; score 322
OPRD1 (Delta-type opioid receptor): listed by MetaLinksDB; metabolite binding; score 322
OPRK1 (Kappa-type opioid receptor): listed by MetaLinksDB; metabolite binding; score 322
OPRL1 (Nociceptin receptor): listed by MetaLinksDB; metabolite binding; score 322
OPRM1 (Mu-type opioid receptor): listed by MetaLinksDB; metabolite binding; score 322
OXTR (Oxytocin receptor): listed by MetaLinksDB; metabolite binding; score 322
PRLHR (Prolactin-releasing peptide receptor): listed by MetaLinksDB; metabolite binding; score 322
PROKR1 (Prokineticin receptor 1): listed by MetaLinksDB; metabolite binding; score 322
PROKR2 (Prokineticin receptor 2): listed by MetaLinksDB; metabolite binding; score 322
PTGDR (Prostaglandin D2 receptor): listed by MetaLinksDB; metabolite binding; score 322
PTGER1 (Prostaglandin E2 receptor EP1 subtype): listed by MetaLinksDB; metabolite binding; score 322
PTGER2 (Prostaglandin E2 receptor EP2 subtype): listed by MetaLinksDB; metabolite binding; score 322
PTGER3 (Prostaglandin E2 receptor EP3 subtype): listed by MetaLinksDB; metabolite binding; score 322
PTGER4 (Prostaglandin E2 receptor EP4 subtype): listed by MetaLinksDB; metabolite binding; score 322
PTGFR (Prostaglandin F2-alpha receptor): listed by MetaLinksDB; metabolite binding; score 322
PTGIR (Prostacyclin receptor): listed by MetaLinksDB; metabolite binding; score 322
QRFPR (Pyroglutamylated RF-amide peptide receptor): listed by MetaLinksDB; metabolite binding; score 322
RHO (Rhodopsin): listed by MetaLinksDB; metabolite binding; score 812
RXFP3 (Relaxin-3 receptor 1): listed by MetaLinksDB; metabolite binding; score 322
RXFP4 (Relaxin-3 receptor 2): listed by MetaLinksDB; metabolite binding; score 322
SSTR1 (Somatostatin receptor type 1): listed by MetaLinksDB; metabolite binding; score 322
SSTR2 (Somatostatin receptor type 2): listed by MetaLinksDB; metabolite binding; score 322
SSTR4 (Somatostatin receptor type 4): listed by MetaLinksDB; metabolite binding; score 322
SSTR5 (Somatostatin receptor type 5): listed by MetaLinksDB; metabolite binding; score 322
TAAR1 (Trace amine-associated receptor 1): listed by MetaLinksDB; metabolite binding; score 322
TAAR2 (Trace amine-associated receptor 2): listed by MetaLinksDB; metabolite binding; score 322
TAAR5 (Trace amine-associated receptor 5): listed by MetaLinksDB; metabolite binding; score 322
TAAR6 (Trace amine-associated receptor 6): listed by MetaLinksDB; metabolite binding; score 322
TAAR8 (Trace amine-associated receptor 8): listed by MetaLinksDB; metabolite binding; score 322
TBXA2R (Thromboxane A2 receptor): listed by MetaLinksDB; metabolite binding; score 322
TRHR (Thyrotropin-releasing hormone receptor): listed by MetaLinksDB; metabolite binding; score 376
UTS2R (Urotensin-2 receptor): listed by MetaLinksDB; metabolite binding; score 322

Ligand: Trehalose